Organism: Methylococcus capsulatus (strain ATCC 33009 / NCIMB 11132 / Bath)

Sub-pathway: 3-deoxy-D-manno-octulosonate from D-ribulose 5-phosphate
Step 2 of 3: 2-dehydro-3-deoxyphosphooctonate aldolase, gene kdsA (MCA2514), UniProt Q604M5, EC 2.5.1.55
  D-arabinose 5-phosphate + phosphoenolpyruvate + H2O = 3-deoxy-alpha-D-manno-2-octulosonate-8-phosphate + phosphate [RHEA:14053]
  Location: Cytoplasm
  Evidence for the pathway: by sequence model

Pathway: 3-deoxy-D-manno-octulosonate biosynthesis (carbohydrate biosynthesis) in Methylococcus capsulatus (strain ATCC 33009 / NCIMB 11132 / Bath).
